The Major Facilitator Superfamily (MFS) (TC 2.A.1) (part 9 of 15)

Transporter Classification Database family. Class 2: Electrochemical Potential-driven Transporters; subclass 2.A: Porters (uniporters, symporters, antiporters). Superfamily: Major Facilitator (MFS) Superfamily. 1028 transport systems.

Subfamily 2.A.1.14: The Anion:Cation Symporter (ACS) Family

2.A.1.14.1  Glucarate porter, GudT, of 455 aas and 12 TMSs. Hydrogen-stimulated carbon acquisition in Salmonella enterica serovar Typhimuriumhas been described (Lamichhane-Khadka et al. 2011). Additionally, a link between gut community metabolism and pathogenesis: molecular hydrogen-stimulated glucarate catabolism aids Salmonella virulence (Lamichhane-Khadka et al. 2013).
Example: GudT of Bacillus subtilis [Bacteria]
Substrates: glucarate(2-)
Protein: gudP (P42237) - Probable galactarate/D-glucarate transporter GudP - Bacillus subtilis (strain 168) - 12 TMS - Cell membrane / Multi-pass membrane protein
PMIDs: 7704254, 9384377, 19383706
Pfam: PF07690

2.A.1.14.2  Hexuronate (glucuronate; galacturonate) porter, ExuT (Nemoz et al. 1976). It also transports D-glucose (Kim et al. 2020).
Example: ExuT of E. coli (P0AA78) [Bacteria]
Substrates: galacturonate, D-glucuronate, D-glucopyranose
Protein: exuT (P0AA78) - Hexuronate transporter - Escherichia coli (strain K12) - 13 TMS - Cell inner membrane / Multi-pass membrane protein
PMIDs: 9278503, 16738553, 15919996
Pfam: PF07690

2.A.1.14.3  Putative tartrate porter, TtuB or TUB3, of 449 aas and 12 TMSs.
Example: TtuB of Agrobacterium vitis [Bacteria]
Substrates: tartrate
Protein: ttuB (P70786) - Putative tartrate transporter - Gillisella vitis (Agrobacterium vitis) - 12 TMS - Cell membrane / Multi-pass membrane protein
PMIDs: 8672817
Pfam: PF07690

2.A.1.14.4  Dipeptide (e.g., Gly-Leu), allantoate, ureidosuccinate, allantoin porter (Cai et al., 2007).
Example: Dal5 of Saccharomyces cerevisiae [Yeast]
Substrates: allantoate, dipeptide, N-carbamoyl-L-aspartic acid, allantoin
Protein: DAL5 (P15365) - Allantoate permease - Saccharomyces cerevisiae (strain ATCC 204508 / S288c) (Baker's yeast) - 12 TMS - Membrane / Multi-pass membrane protein
PMIDs: 3275614, 8641269, 16847258
Pfam: PF07690

2.A.1.14.5  Phthalate porter, Pht1 of 451 aas and 11 or 12 TMSs.
Example: Pht1 of Pseudomonas putida [Bacteria]
Substrates: phthalate(2-)
Protein: pht1 (Q05181) - Phthalate transporter - Pseudomonas putida (Arthrobacter siderocapsulatus) - 11 TMS - Cell membrane / Multi-pass membrane protein
Pfam: PF07690

2.A.1.14.6  Na:Pi symporter, NPT1 or SLC17A1. (Renal chloride-dependent polyspecific anion exporter; transports organic acids such as p-aminohippurate, ureate, and acetylsalicylate (asprin)). Catalyzes ureate excretion. A mutant form shows increased risk of gout in humans.
Example: Npt1 of Mus musculus [Animals]
Substrates: phthalate, p-aminohippuric acid, oxaluric acid, acetylsalicylic acid
Protein: Slc17a1 (Q61983) - Sodium-dependent phosphate transport protein 1 - Mus musculus (Mouse) - 11 TMS - Membrane / Multi-pass membrane protein
PMIDs: 7611445, 11704559, 11099500
Pfam: PF07690

2.A.1.14.7  Galactonate transporter
Example: DgoT (YidT) of E. coli (P0AA76) [Bacteria]
Substrates: D-galactonic acid
Protein: dgoT (P0AA76) - D-galactonate transporter - Escherichia coli (strain K12) - 11 TMS - Cell inner membrane / Multi-pass membrane protein
PMIDs: 7686882, 9278503, 16738553, 15919996
Pfam: PF07690

2.A.1.14.8  Phthalate porter
Example: OphD of Burkholderia cepacia [Bacteria]
Substrates: phthalate(2-)
Protein: Q9RPP3 - OphD - Burkholderia cepacia (Pseudomonas cepacia) - 12 TMS - Cell inner membrane / Multi-pass membrane protein
PMIDs: 10498738
Pfam: PF07690

2.A.1.14.9  Putative p-hydroxyphenylacetate porter
Example: HpaX of Salmonella dublin [Bacteria]
Substrates: 4-hydroxyphenylacetic acid
Protein: Q9RPV1 - HpaX - Salmonella dublin - 12 TMS - Cell inner membrane / Multi-pass membrane protein
Pfam: PF07690

2.A.1.14.10  Lysosomal sialate transporter (Salla disease and infantile sialate storage disease protein, Sialin, of 419 aas and 12 TMSs (Morin et al., 2004)). Also transports glucuronic acid and aspartate. Structure-function studies have identify crucial residues and substrate-induced conformational changes (Courville et al., 2010). Also called SLC17A5. The substrate binding pocket has been identified based on modeling studies (Pietrancosta et al., 2012). NAAG (N-acetylaspartylglutamate) an abundant neuropeptide in the vertebrate nervous system that is released from synaptic terminals in a calcium-dependent manner and acts as an agonist at the type II metabotropic glutamate receptor mGluR3, is transported into synaptic vesicles before it is secreted. Lodder-Gadaczek et al. 2013 demonstrate that vesicular uptake of NAAG and the related peptide NAAG2 (N-acetylaspartylglutamylglutamate) is mediated by sialin (SLC17A5). Sialin is probably the only vesicular transporter for NAAG and NAAG2, because transport of both peptides was not detectable in vesicles isolated from sialin-deficient mice. Sialin also transports nitrate in the plasma membrane of salivary glands (Qin et al. 2012). Sialin interacts with nitrate and participates in the regulation of NO production and cell biological functions for body homeostasis (Wang and Qin 2022). Sialin mediates the flux of sialic acid from lysosomes to the cytoplasm (Li et al. 2022). Altered sialin mRNA expression in the main tissues of male type 2 diabetes rats has been documented (Yousefzadeh et al. 2023). Base editing corrects the common Salla disease SLC17A5 c.115C>T variant (Harb et al. 2023).
Example: SLC17A5 of Homo sapiens [Animals]
Substrates: N-acetyl-beta-neuraminic acid
Protein: SLC17A5 (Q9NRA2) - Sialin - Homo sapiens (Human) - 12 TMS - Lysosome membrane / Multi-pass membrane protein
OMIM: 236750, 269920, 604322, 604369
PMIDs: 11751519, 10581036, 14702039, 14574404, 15489334, 10947946, 12794687, 17897319
Pfam: PF07690

2.A.1.14.11  Plasma membrane, high affinity nicotinate permease, Tna1
Example: Tna1 of Saccharomyces cerevisiae [Yeast]
Substrates: nicotinate
Protein: TNA1 (P53322) - High-affinity nicotinic acid transporter - Saccharomyces cerevisiae (strain ATCC 204508 / S288c) (Baker's yeast) - 12 TMS - Membrane / Multi-pass membrane protein
PMIDs: 9090059, 9169869, 10869563, 12872131, 16847258
Pfam: PF07690

2.A.1.14.12  Plasma membrane, high affinity biotin:H+ symporter, Vht1
Example: Vht1 of Saccharomyces cerevisiae [Yeast]
Substrates: biotin
Protein: VHT1 (P53241) - Vitamin H transporter - Saccharomyces cerevisiae (strain ATCC 204508 / S288c) (Baker's yeast) - 13 TMS - Cell membrane / Multi-pass membrane protein
PMIDs: 9169869, 10373489, 16847258
Pfam: PF07690

2.A.1.14.13  Broad specificity brain synaptic vesicle anion:Na+ symporter (transports glutamate, phosphate, chloride, etc.)(BNPI, EAT-4, VGLUT1) Chloride and ketone bodies regulate VGLUT activities (Omote et al., 2011). Reduction in presynaptic glutamate release by lupeol in rats prevents glutamate excitotoxicity (Lu et al. 2025).
Example: BNPI of Rattus norvegicus [Animals]
Substrates: chloride, glutamate(2-), phosphate(3-)
Protein: Slc17a7 (Q62634) - Vesicular glutamate transporter 1 - Rattus norvegicus (Rat) - 12 TMS - Cytoplasmic vesicle / Multi-pass membrane protein
PMIDs: 8202535, 16987242, 11001057, 10938000, 11698619, 11698620, 11502256, 18278042, 17110340, 18080752
Pfam: PF07690

2.A.1.14.14  Probable D-galactarate (glucarate?):H+ symporter, GarP or YhaU. May also function as a glucarate:glycerate antiporter (Moraes and Reithmeier 2012) and a glucose transporter. This sequence is incomplete.
Example: GarP (YhaU) of E. coli [Bacteria]
Substrates: hydron, galactarate(2-), glycerates, 2-(E)-O-feruloyl-D-galactarate(2-)
Protein: Q8FDB7 - Probable galactarate transporter aka YhaU - Escherichia coli - 12 TMS - Membrane / Multi-pass membrane protein
PMIDs: 12471157
Pfam: PF07690

2.A.1.14.15  Apical membrane renal proximal tubular voltage-driven but Na+-independent organic anion transporter, OATv1 (transports p-aminohippurate; probably transports organic anions but not cations and not inorganic phosphate. It may catalyze excretion of various drugs, xenobiotics, and their metabolites) (Jutabha et al., 2003)
Example: OATv1 of Sus scrofa (Q7YQJ7) [Animals]
Substrates: p-aminohippurate, p-aminohippuric acid, xenobiotic, drug
Protein: SLC17A1 (Q7YQJ7) - Organic anion transporter OATv1 - Sus scrofa (Pig) - 12 TMS - Golgi apparatus membrane / Multi-pass membrane protein
PMIDs: 12740363
Pfam: PF07690

2.A.1.14.16  The broad specificity brain synaptic vesicle anion transporter, VGLUT-2 (transports glutamate in a Δψ-dependent fashion requiring Cl-, but phosphate by a Na+-dependent mechanism via a different pathway/mechanism (Juge et al., 2006). VGLUT1-3 concentrate glutamate into synaptic vesicles before its exocytotic release. Two distinct roles for Cl- in both allosteric activation and permeation have been proposed (Chang et al. 2018). The 3-D structure has been solved at 3.8 Å resolution revealing mechanisms of substrate recognition and allosteric activation by low pH and Cl-. It shows how the activities of VGLUTs are coordinated by changes in proton and chloride concentration during the synaptic vesicle cycle (Li et al. 2020).
Example: VGLUT2 of Rattus norvegicus (Q9JI12) [Animals]
Substrates: glutamate(2-)
Protein: Slc17a6 (Q9JI12) - Vesicular glutamate transporter 2 - Rattus norvegicus (Rat) - 10 TMS - Cytoplasmic vesicle / Multi-pass membrane protein
Structures: 6V4D
PMIDs: 10820226, 11551935, 11698619, 11698620, 11502256, 17110340, 17046815, 18080752
Pfam: PF07690

2.A.1.14.17  Pantothenate:H+ symporter, Liz1 (mutants cause abnormal mitosis due to a defect in ribonucleotide reductase) (Stolz et al., 2004)
Example: Liz1 of Schizosaccharomyces pombe (O43000) [Yeast]
Substrates: hydron, pantothenate
Protein: liz1 (O43000) - Pantothenate transporter liz1 - Schizosaccharomyces pombe (strain 972 / ATCC 24843) (Fission yeast) - 12 TMS - Cell membrane / Multi-pass membrane protein
PMIDs: 9950674, 11859360, 15075270
Pfam: PF07690

2.A.1.14.18  Pantothenate:H+ symporter, Fen2
Example: Fen2 of Saccharomyces cerevisiae (P25621) [Yeast]
Substrates: hydron, pantothenate
Protein: FEN2 (P25621) - Pantothenate transporter FEN2 - Saccharomyces cerevisiae (strain ATCC 204508 / S288c) (Baker's yeast) - 12 TMS - Cell membrane / Multi-pass membrane protein
PMIDs: 1332309, 1574125, 8313894, 8771708, 10373490, 14562106, 16847258
Pfam: PF07690

2.A.1.14.19  Plasma membrane, high affinity vitamin H transporter 1 (H+:biotin symporter), Vht1 (Stolz, 2003)
Example: Vht1 of Schizosaccharomyces pombe (O13880) [Yeast]
Substrates: hydron, biotin
Protein: vht1 (O13880) - Vitamin H transporter 1 - Schizosaccharomyces pombe (strain 972 / ATCC 24843) (Fission yeast) - 12 TMS - Membrane / Multi-pass membrane protein
PMIDs: 12557275, 11859360
Pfam: PF07690

2.A.1.14.20  Endoplasmic reticular cysteine transporter, Yct1 (Kaur and Bachhawat, 2007)
Example: Yct1 of Saccharomyces cerevisiae (Q12235) [Yeast]
Substrates: cysteine, cysteine
Protein: YCT1 (Q12235) - High affinity cysteine transporter - Saccharomyces cerevisiae (strain ATCC 204508 / S288c) (Baker's yeast) - 12 TMS - Endoplasmic reticulum membrane / Multi-pass membrane protein
PMIDs: 9169871, 17322287, 11113969, 14562095, 16847258, 18407956
Pfam: PF07690

2.A.1.14.21  The vesicular purine nucleotide (ADP, ATP, GTP) transporter, VNUT or SLC17A9. It is found in synaptic vesicles and chromafin granules (Sawada et al., 2008)) and is associated with disseminated superficial actinic porokeratosis (DSAP), a rare autosomal dominant genodermatosis (Cui et al. 2014). It plays a key role in purinergic signaling through its ability to transport nucleotides using the pmf. It catalyzes Cl--dependent transport activity involving essential arginines in the transmembrane region. Ketoacids inhibit these transporters through modulation of Cl- activation, but Cl- and the arginine residues are not important for ATP binding (Iwai et al. 2019). High expression of SLC17A9 correlates with a poor prognosis for colorectal cancer (Yang et al. 2019).
Example: SLC17A9 of Homo sapiens [Animals]
Substrates: ADP, ATP, GTP
Protein: SLC17A9 (Q9BYT1) - Voltage-gated purine nucleotide uniporter SLC17A9 - Homo sapiens (Human) - 12 TMS - Membrane / Multi-pass membrane protein
OMIM: 612107
PMIDs: 18375752, 12693554, 14702039, 11780052, 15489334
Pfam: PF07690

2.A.1.14.22  The chloroplast thylakoid Na+:phosphate symporter, ANTR1 (512aas) (Pavón et al., 2008). Residues essential for function have been identified (Ruiz-Pavón et al., 2010).
Example: ANTR1 of Arabidopsis thaliana (O82390) [Plants]
Substrates: sodium(1+), phosphate(3-)
Protein: ANTR1 (O82390) - Sodium-dependent phosphate transport protein 1, chloroplastic - Arabidopsis thaliana (Mouse-ear cress) - 12 TMS - Plastid / Multi-pass membrane protein
PMIDs: 10617197, 14593172, 14993207, 14564522, 18353780, 18086223, 19513231
Pfam: PF07690

2.A.1.14.23  Vesicular glutamate transporter #3 (VGLUT3) [Its absence in mice causes sensorineural deafness and seizures]. 70% identical to VGLUT2 (TC# 2.A.1.14.16) (Gras et al., 2002). VGLUT1-3 concentrate glutamate into synaptic vesicles before its exocytotic release and contribute to the regulation of serotonergic transmission and anxiety (Amilhon et al., 2010). It may catalyze uptake of the neurotransmitter coupled with H+ export and K+ uptake (Farsi et al. 2016).
Example: VGLUT3 of Mus musculus (Q8BFU8) [Animals]
Substrates: potassium(1+), hydron, glutamate(2-)
Protein: Slc17a8 (Q8BFU8) - Vesicular glutamate transporter 3 - Mus musculus (Mouse) - 11 TMS - Cytoplasmic vesicle / Multi-pass membrane protein
PMIDs: 12384506, 15489334, 18674745, 18278042, 18080752, 18215623
Pfam: PF07690

2.A.1.14.24  Intestinal mucosal sodium/phosphate symporter, SLC17A4. Maintains phosphate homeostasis; mediates intestinal absorption, bone deposition and resorption and renal excretion.
Example: SLC17A4 of Homo sapiens [Animals]
Substrates: sodium(1+), phosphate(3-)
Protein: SLC17A4 (Q9Y2C5) - Probable small intestine urate exporter - Homo sapiens (Human) - 11 TMS - Membrane / Multi-pass membrane protein
OMIM: 604216
PMIDs: 10319585, 14574404, 15489334
Pfam: PF07690

2.A.1.14.25  The putative D-mannuronate porter, AlgT (Rodionov et al., 2010).
Example: AlgT of Shewanella frigidimarina (Q07YH1) [Proteobacteria]
Substrates: D-mannuronate
Protein: SFRI_RS16035 (Q07YH1) - Major facilitator superfamily MFS_1 - shewanella frigidimarina (strain ncimb 400) - 12 TMS - Membrane / Multi-pass membrane protein
Pfam: PF07690

2.A.1.14.26  The plasma membrane Lethal (2)01810 glutamate uptake porter (Km=0.07μM) (Inhibited by aspartate) (Shim et al., 2011)
Example: L(2)01810 of Drosophila melanogaster (F2YPN7) [Animals]
Substrates: glutamate(2-)
Protein: F2YPN7 - Lethal (2) 01810 - Drosophila melanogaster (Fruit fly) - 11 TMS
Pfam: PF07690

2.A.1.14.27  Voltage-driven Na+:phosphate cotransporter; solute carrier family 17, member 1. Orthologous to 2.A.1.14.6. Transports other anions including urate; functions in urate cell elimination at the renal apical membrane (Prestin et al. 2014).
Example: SLC17A1 of Homo sapiens [Animals]
Substrates: sodium(1+), phosphate(3-), 7,9-dihydro-1H-purine-2,6,8(3H)-trione
Protein: SLC17A1 (Q14916) - Sodium-dependent phosphate transport protein 1 - Homo sapiens (Human) - 11 TMS - Membrane / Multi-pass membrane protein
PMIDs: 8288239, 14702039, 14574404, 15489334, 11704559, 9545579, 7826357
Pfam: PF07690

2.A.1.14.28  Solute carrier family 17 (sodium phosphate), member 3. Catalyzes voltage-driven Na+:phosphate cotransport, but also functions in cell elimination of urate at renal tubular cell apical membranes (Prestin et al. 2014).
Example: SLC17A3 of Homo sapiens [Animals]
Substrates: sodium(1+), phosphate(3-), 7,9-dihydro-1H-purine-2,6,8(3H)-trione
Protein: SLC17A3 (O00476) - Sodium-dependent phosphate transport protein 4 - Homo sapiens (Human) - 9 TMS - Endoplasmic reticulum membrane / Multi-pass membrane protein
PMIDs: 9149941, 14702039, 14574404, 15489334, 15505377
Pfam: PF07690

2.A.1.14.29  Sodium-dependent phosphate transport protein 3 (Na(+)/PI cotransporter 3) (Sodium/phosphate cotransporter 3) (Solute carrier family 17 member 2)
Example: SLC17A2 of Homo sapiens [Animals]
Substrates: sodium(1+)
Protein: SLC17A2 (O00624) - Sodium-dependent phosphate transport protein 3 - Homo sapiens (Human) - 10 TMS - Membrane / Multi-pass membrane protein
PMIDs: 9149941, 14574404, 15489334
Pfam: PF07690

2.A.1.14.30  Vesicular glutamate transporter 1, VGluT1 or PNP1 of 560 aas and 12 TMSs. Brain-specific Na+-dependent inorganic phosphate cotransporter; Solute carrier family 17 member 7). Several proteins must be retrieved to the synaptic vesicle before it can export neurotransmitters, and cargo retrieval is a collective cargo-driven process, dependent on VGluT1 (Pan et al. 2015). The amino-terminal and carboxyl-terminal regions of VGLUT2 in membranes face the cytoplasm (Jung et al. 2006). It is involved in nervous system diseases (Du et al. 2020). VGLUT1 and VGLUT2, selectively label and define functionally distinct neuronal subpopulations at each relay level of the neural hierarchies comprising spinal and trigeminal sensory systems (Zhang et al. 2018). An overview of the physiologic sites for VGLUT regulation that can modulate glutamate release in an over-active synapse or in a disease state has been presented (Pietrancosta et al. 2020).
Example: SLC17A7 of Homo sapiens [Animals]
Substrates: sodium(1+), glutamate(2-), phosphate(3-)
Protein: SLC17A7 (Q9P2U7) - Vesicular glutamate transporter 1 - Homo sapiens (Human) - 12 TMS - Cytoplasmic vesicle
PMIDs: 10820226, 15489334
Pfam: PF07690

2.A.1.14.31  Vesicular glutamate transporter 2 (VGluT2) (Differentiation-associated BNPI) (Differentiation-associated Na+-dependent inorganic phosphate cotransporter) (Solute carrier family 17 member 6, SLC17A6). It has 582 aas with 12 probable TMSs. It is expressed in different nerve fibre populations that selectively contact pulmonary neuroepithelial bodies (Brouns et al. 2004). Phylogenetic and Structural Analyses of Vesicular Glutamate Transportershave appeared (Dos Santos et al. 2025).
Example: SLC17A6 of Homo sapiens [Animals]
Substrates: sodium(1+), glutamate(2-), phosphate(3-)
Protein: SLC17A6 (Q9P2U8) - Vesicular glutamate transporter 2 - Homo sapiens (Human) - 10 TMS - Cytoplasmic vesicle
PMIDs: 10820226, 16554811, 15489334, 11698620, 16959974
Pfam: PF07690

2.A.1.14.32  Vesicular glutamate transporter 3 (VGluT3) (Solute carrier family 17 member 8). Loss in mice produces circadian-dependent hyperdopaminergia and amiliorates motor disfunction and dopa-mediated dyskinesias in a model of Parkinson's Disease (Divito et al. 2015). VGLUT3 is expressed selectively in the inner hair cells (IHCs) and transports the neurotransmitter glutamate into synaptic vesicles. Mutation of the SLC17A8 gene is associated with DFNA25 (deafness, autosomal dominant 25), a non-syndromic hearing loss (ADNSHL) in humans (Ryu et al. 2016). Glut3 contributes to stress response and related psychopathologies (Horváth et al. 2018). An adeno-associated virus carrying the Slc17a8 gene restored vesicular Glut3 in the inner hair cells of the cochlea, thereby rescuing loss in mice that lacked Glut3 (Mathiesen et al. 2023).
Example: SLC17A8 (VGluT3) of Homo sapiens [Animals]
Substrates: glutamate(2-)
Protein: SLC17A8 (Q8NDX2) - Vesicular glutamate transporter 3 - Homo sapiens (Human) - 11 TMS - Cytoplasmic vesicle
PMIDs: 12151341, 14702039, 15489334, 18674745
Pfam: PF07690

2.A.1.14.33  L-galactonate transporter, YjjL or DgoT of 460 aas and 12 TMSs. The D-galactonate transporter DgoT has been solved at atomic resolution (Dmitrieva et al. 2024). Protonation of D46 and E133 precedes galactonate binding, and substrate binding induces closure of the extracellular gate, with the conserved R47 coupling substrate binding to transmembrane helix movement. After isomerization to an inward-facing conformation, deprotonation of E133 and subsequent proton transfer from D46 to E133 opens the intracellular gate and permits galactonate dissociation either in its unprotonated form or after proton transfer from E133. After release of the second proton, apo DgoT returns to the outward-facing conformation (Dmitrieva et al. 2024).
Example: YjjL or DgoT of Escherichia coli [Bacteria]
Substrates: D-galactonic acid
Protein: lgoT (P39398) - Probable L-galactonate transporter - Escherichia coli (strain K12) - 12 TMS - Cell inner membrane / Multi-pass membrane protein
PMIDs: 7610040, 9278503, 16738553, 15919996, 17088549
Pfam: PF07690

2.A.1.14.34  Putative inorganic phosphate cotransporter
Example: Picot of Drosophila melanogaster [Animals]
Substrates: phosphate(3-), phosphate(3-)
Protein: Picot (Q9V7S5) - Putative inorganic phosphate cotransporter - Drosophila melanogaster (Fruit fly) - 11 TMS - Membrane / Multi-pass membrane protein
PMIDs: 10731132, 12537572, 12537569
Pfam: PF07690

2.A.1.14.35  Inner membrane transport protein RhmT
Example: RhmT of Escherichia coli [Bacteria]
Substrates: rhamnonate
Protein: rhmT (P76470) - Inner membrane transport protein RhmT - Escherichia coli (strain K12) - 12 TMS - Cell inner membrane / Multi-pass membrane protein
PMIDs: 9205837, 9278503, 16738553, 15919996
Pfam: PF07690

2.A.1.14.36  Thiamine pathway transporter THI73
Example: THI73 of Saccharomyces cerevisiae [Fungi]
Substrates: thiamine(1+)
Protein: THI73 (Q07904) - Thiamine pathway transporter THI73 - Saccharomyces cerevisiae (strain ATCC 204508 / S288c) (Baker's yeast) - 12 TMS - Endoplasmic reticulum membrane / Multi-pass membrane protein
PMIDs: 9169871, 10869563, 16194233, 16850348, 16847258
Pfam: PF07690

2.A.1.14.37  Probable transporter SEO1
Example: SEO1 of Saccharomyces cerevisiae [Fungi]
Protein: SEO1 (P39709) - Probable transporter SEO1 - Saccharomyces cerevisiae (strain ATCC 204508 / S288c) (Baker's yeast) - 11 TMS - Membrane / Multi-pass membrane protein
PMIDs: 7731988, 16847258
Pfam: PF07690

2.A.1.14.38  Transporter YIL166c (Hellborg et al. 2008) of 542 aas and 12 TMSs. May transport inorganic sulfur-containing compounds such as sulfate, sulfite, thiosulfate and sulfonates.
Example: YIL166c of Saccharomyces cerevisiae [Fungi]
Substrates: sulfate, thiosulfate(2-), sulfonate, sulfurous acid
Protein: YIL166C (P40445) - Uncharacterized transporter YIL166C - Saccharomyces cerevisiae (strain ATCC 204508 / S288c) (Baker's yeast) - 12 TMS - Membrane / Multi-pass membrane protein
PMIDs: 9169870, 17322287, 16847258
Pfam: PF07690

2.A.1.14.39  Uncharacterized transporter YybO
Example: YybO of Bacillus subtilis [Bacilli]
Protein: yybO (P37489) - Uncharacterized transporter YybO - Bacillus subtilis (strain 168) - 12 TMS - Cell membrane / Multi-pass membrane protein
PMIDs: 7584024, 9384377
Pfam: PF07690

2.A.1.14.40  Glucarate transporter, GudP. Encoded in an operon with GudD, a glucarate dehydratase (Moraes and Reithmeier 2012).
Example: GudP of E. coli [Bacteria]
Substrates: glucarate(2-)
Protein: C4ZZU4 - Predicted D-glucarate transporter - Escherichia coli (strain K12 / MC4100 / BW2952) - 12 TMS

2.A.1.14.41  The Aldohexuronate (glucuronate, galacturonate) uptake porter (Valmeekam et al. 2001).
Example: ExuT of Erwinia chrysanthemi This sequence is incomplete. [Proteobacteria]
Substrates: galacturonate, D-glucuronate
Protein: exuT (P94774) - Galacturonate transporter - Dickeya chrysanthemi (Pectobacterium chrysanthemi) (Erwinia chrysanthemi) - 9 TMS

2.A.1.14.42  Vesicular glutamate transporter, EAT-4/VGLUT of 576 aas (Serrano-Saiz et al. 2013). EAT-4 is responsible for loading glutamate into synaptic vesicles, and thus in defining the glutamatergic phenotype of a neuron (Serrano-Saiz et al. 2013).
Example: EAT-4 of Caenorhabditis elegans [Animals]
Substrates: glutamate(2-)
Protein: eat-4 (P34644) - Probable vesicular glutamate transporter eat-4 - Caenorhabditis elegans - 11 TMS - Cell membrane / Multi-pass membrane protein

2.A.1.14.43  Uncharacterized but putative sulfonate (and other inorganic sulfur-containing compounds) uptake transporter of 537 aas and 12 TMSs.
Example: UP of Ashbya gossypii (Yeast) (Eremothecium gossypii)
Substrates: sulfonate
Protein: M9MY71 - FACL203Cp - Ashbya gossypii (strain FDAG1) (Yeast) - 12 TMS

2.A.1.14.44  Vesicular Glutamate transporter, VGlut of 632 aas and 10 TMSs with the N- and C-termini in the cytoplasm (Fei et al. 2007).
Example: VGlut of Drosophila melanogaster
Substrates: glutamate(2-)
Protein: VGlut (Q9VQC0) - Vesicular glutamate transporter, isoform A - Drosophila melanogaster (Fruit fly) - 11 TMS

2.A.1.14.45  AtPHT4;4, or ANTR2 of 541 aas and 12 TMSs, an ascorbate transporter in the chloroplast envelope membrane. It may be required for tolerance to strong light stress (Miyaji et al. 2015).
Example: ANTR2 of Arabidopsis thaliana
Protein: PHT4 (Q8GX78) - Ascorbate transporter, chloroplastic - Arabidopsis thaliana (Mouse-ear cress) - 11 TMS - Plastid / Multi-pass membrane protein

2.A.1.14.46  Vesicular glutamate transporter, VGLU-2, of 573 aas and 12 TMSs. In addition to being present in nerve cells, it may play a role in collagen trafficking in the skin. The C. elegans SLC17A6/7/8 family members probaly have diverse functions within and outside the nervous system (Serrano-Saiz et al. 2019).
Example: VGLU-2 of Homo sapiens
Substrates: L-glutamate(1-)
Protein: vglu-2 (G5EEK1) - MFS domain-containing protein - Caenorhabditis elegans - 12 TMS

2.A.1.14.47  MFS2 of 1379 aas and 12 TMSs in a 6 + 6 TMS arrangement at the C-terminal end of the protein (residues 800 - 1379). The N-terminal 800 residues are strongly hydrophilic (Wunderlich 2022).
Example: MFS2 of Plasmodium falciparum
Protein: MFS2 (Q8I2Z2) - Major facilitator superfamily domain-containing protein, putative - Plasmodium falciparum (isolate 3D7) - 12 TMS - Membrane / Multi-pass membrane protein

2.A.1.14.48  MFS general substrate transporter of 451 aas and 12 TMSs, MFS-3-6. It facilitates the export of lactate from the cell under acidic conditions (Tian et al. 2022).
Example: MFS-3-6 of Weizmannia coagulans (strain 2-6) (Bacillus coagulans)
Substrates: rac-lactic acid
Protein: F7Z3C9 - MFS general substrate transporter - Weizmannia coagulans (strain 2-6) (Bacillus coagulans) - 12 TMS - Cell membrane / Multi-pass membrane protein

2.A.1.14.49  Uncharacterized MFS carrier of 453 aas and probably 12 TMSs in a 6 + 6 TMS arrangement. The encoding gene is responsive to the presence of Ivermectin (Dube et al. 2023).
Example: UP of Caenorhabditis elegans
Protein: T22F3.11 (Q94307) - MFS domain-containing protein - Caenorhabditis elegans - 11 TMS - Membrane / Multi-pass membrane protein

2.A.1.14.50  MFS carrier, a putative drug exporter of 450 aas and 12 TMSs in a 6 + 6 TMS arrangement. It exports polymyxin B, CCCP and verapamil (Gao et al. 2023).
Example: Polymyxin exporter of Pandoraea pnomenusa
Substrates: polymyxin B1, verapamil
Protein: WP_081255865.1 - MFS transporter - Pandoraea pnomenusa - 12 TMS

2.A.1.14.51  Vacuoloar glutamate transporter 1, VGLUT1 of 483 aas and 12 TMSs in a 6 + 6 TMS arrangement. Regulatory mechanisms of the six glutamate transporters (3 excitatory and 3 vesicular) in the response of the pacific oyster upon high-temperature stress have been studied (Zhang et al. 2024).
Example: VGLUT1 of the pacific oyster (Crassostrea gigas)
Substrates: L-glutamate(1-)
Protein: K1PP83 - Vesicular glutamate transporter 1 - Magallana gigas (Pacific oyster) - 9 TMS - Membrane / Multi-pass membrane protein

Subfamily 2.A.1.15: The Aromatic Acid:H+ Symporter (AAHS) Family

2.A.1.15.1  4-Hydroxybenzoate/protocatechuate porter (Nichols and Harwood 1997).
Example: PcaK of Pseudomonas putida [Bacteria]
Substrates: (3,4-dihydroxyphenyl)acetate, 4-hydroxybenzoate
Protein: pcaK (Q51955) - 4-hydroxybenzoate transporter PcaK - Pseudomonas putida (Arthrobacter siderocapsulatus) - 12 TMS - Cell inner membrane / Multi-pass membrane protein
PMIDs: 7961399
Pfam: PF07690

2.A.1.15.2  MhpT. A specific 3-(3-hydroxyphenyl)propionate (3HPP) transporter; vital for E. coli K-12 W3110 to grow on this substrate. Transports 3HPP but not benzoate, 3-hydroxybenzoate or gentisate (Xu et al. 2013). May also export arabinose but not xylose (Koita and Rao 2012).
Example: MhpT of E. coli [Bacteria]
Substrates: arabinose
Protein: mhpT (P77589) - 3-(3-hydroxy-phenyl)propionate transporter - Escherichia coli (strain K12) - 12 TMS - Cell inner membrane / Multi-pass membrane protein
PMIDs: 9278503, 16738553, 15919996
Pfam: PF07690

2.A.1.15.3  2,4-Dichlorophenoxyacetate porter (Hawkins and Harwood 2002).
Example: TfdK of Ralstonia eutropha [Bacteria]
Substrates: (2,4-dichlorophenoxy)acetate, 2,4-D
Protein: Q46M63 - 2,4-D transport protein -   - 12 TMS - Cell inner membrane / Multi-pass membrane protein
PMIDs: 3036764, 1650732, 8226615, 8955303, 15186344
Pfam: PF07690

2.A.1.15.4  cis,cis-muconate porter, MucK (Williams and Shaw 1997).
Example: MucK of Acinetobacter sp. ADP1 [Bacteria]
Substrates: cis,cis-muconate
Protein: mucK (P94131) - Cis,cis-muconate transport protein - Acinetobacter baylyi (strain ATCC 33305 / BD413 / ADP1) - 12 TMS - Cell inner membrane / Multi-pass membrane protein
PMIDs: 9294455, 15514110
Pfam: PF07690

2.A.1.15.5  Benzoate porter, BenK
Example: BenK of Acinetobacter sp. ADPP1 [Bacteria]
Substrates: benzoate
Protein: benK (O30513) - Benzoate transport protein - Acinetobacter baylyi (strain ATCC 33305 / BD413 / ADP1) - 12 TMS - Cell inner membrane / Multi-pass membrane protein
PMIDs: 9294456, 15514110
Pfam: PF07690

2.A.1.15.6  Vanillate porter, VanK
Example: VanK of Acinetobacter sp. ADP1 [Bacteria]
Substrates: vanillate, methyl vanillate
Protein: ACIAD_RS04520 (O24842) - VanK - Acinetobacter sp - 12 TMS - Cell inner membrane / Multi-pass membrane protein
PMIDs: 8063101, 10348863, 10348864, 15514110
Pfam: PF07690

2.A.1.15.7  Aromatic compound (benzoate) uptake transporter of 450 aas (Clark et al. 2002).
Example: BenK of Acinetobacter baylyi [Proteobacteria]
Substrates: benzoate
Protein: ACIAD_RS08370 (Q6FBB3) - Putative benzoate transport protein (BenK-like)(MFS superfamily) - Acinetobacter baylyi (strain ATCC 33305 / BD413 / ADP1) - 12 TMS

2.A.1.15.8  Probable 1-hydroxy-2-naphthoate transporter, orf1 (Iwabuchi and Harayama, 1997).
Example: Orf1 of Nocardioides sp. (O24723) [Bacteria]
Substrates: 1-hydroxy-2-naphthoate
Protein: O24723 - Probable 1-hydroxy-2-naphthoate transporter - Nocardioides sp. (strain KP7) - 12 TMS - Cell inner membrane / Multi-pass membrane protein
PMIDs: 9335300
Pfam: PF07690

2.A.1.15.9  Probable 4-methylmuconolactone transporter, MmlH (Erb et al., 1998)
Example: MmlH of Ralstonia eutropha (O51798) [Bacteria]
Substrates: 4-carboxymethyl-4-methylbut-2-en-1,4-olide, 4-carboxymethyl-4-methylbut-2-en-1,4-olide
Protein: mmlH (O51798) - Probable 4-methylmuconolactone transporter - Cupriavidus pinatubonensis (strain JMP 134 / LMG 1197) (Cupriavidus necator (strain JMP 134)) - 12 TMS - Cell membrane / Multi-pass membrane protein
PMIDs: 9461415
Pfam: PF07690

2.A.1.15.10  The gentisate (2,5-dihydroxybenzoate) uptake porter, GenK (does not take up either benzoate or 3-hydoxybenzoate).
Example: GenK of Corynebacterium glutamicum (Q8NLB7) [Bacteria]
Substrates: 2,5-dihydroxybenzaldehyde, 2,5-dihydroxybenzoic acid
Protein: genK (Q8NLB7) - Gentisate transporter - Corynebacterium glutamicum (strain ATCC 13032 / DSM 20300 / JCM 1318 / BCRC 11384 / CCUG 27702 / LMG 3730 / NBRC 12168 / NCIMB 10025 / NRRL B-2784 / 534) - 12 TMS
Pfam: PF07690

2.A.1.15.11  The Vanillate porter, VanK
Example: VanK of Corynebacterium glutamicum (Q6M372) [Bacteria]
Substrates: vanillate, methyl vanillate
Protein: Q6M372 - Permease of the major facilitator superfamily - Corynebacterium glutamicum (strain ATCC 13032 / DSM 20300 / JCM 1318 / LMG 3730 / NCIMB 10025) - 12 TMS
PMIDs: 12948626
Pfam: PF07690

2.A.1.15.12  Inner membrane transport protein YdiM. Catalyzes export of medium chain alcohols such as isoprenol (Wang et al. 2015).
Example: YdiM of Escherichia coli [Bacteria]
Substrates: isopentenyl alcohol
Protein: ydiM (P76197) - Inner membrane transport protein YdiM - Escherichia coli (strain K12) - 12 TMS - Cell inner membrane / Multi-pass membrane protein
PMIDs: 9278503, 16738553, 15919996
Pfam: PF07690

2.A.1.15.13  Inner membrane transport protein, YdiN (similar to 2.A.1.15.12). Induced under carbon limitation but not phosphate limitation (Johansson and Lidén 2006).
Example: YdiN of Escherichia coli [Bacteria]
Protein: ydiN (P76198) - Inner membrane transport protein YdiN - Escherichia coli (strain K12) - 12 TMS - Cell inner membrane / Multi-pass membrane protein
PMIDs: 9278503, 16738553, 15919996
Pfam: PF07690

2.A.1.15.14  Probable uptake transporter for 2,4-dichlorophenoxyacetic acid (2,4-D), CadK (Kitagawa et al. 2002).
Example: CadK of Bradyrhizobium sp. HW13 [Proteobacteria]
Substrates: 2,4-D
Protein: Q8VUZ0 - 2,4-D transporter - Bradyrhizobium sp. HW13 - 12 TMS

2.A.1.15.15  Unncharacterized permease of 436 aas and 12 TMSs.
Example: UP of Treponema brennaborense [Spirochaetes]
Protein: F4LLD9 - Major facilitator superfamily MFS_1 - Treponema brennaborense (strain DSM 12168 / CIP 105900 / DD5/3) - 12 TMS

2.A.1.15.16  Aromatic/benzoate uptake transporter of 442 aas and 12 TMSs, BenK (Choudhary et al. 2017).
Example: BenK of Pseudomonas putida
Substrates: benzoate, aromatic carboxylic acid
Protein: Q88I34 - Benzoate transport protein - Pseudomonas putida (strain ATCC 47054 / DSM 6125 / NCIMB 11950 / KT2440) - 12 TMS

2.A.1.15.17  Fused protein with N-terminal transmembrane region of 7 putative TMSs and a C-terminal hydrophilic domain homologous to SAM-dependent spermidine synthase. The N-terminus of this protein shows extensive sequence similarity with 2.A.1.15.16 but shows weak similarity with other MFS permeases.
Example: Fused protein of Thiocapsa marina 2.A.1.16: The Siderophore-Iron Transporter (SIT) Family [γ-Proteobacteria]
Protein: WP_011177325.1 - Thiocapsa marina

Subfamily 2.A.1.16: The Siderophore-Iron Transporter (SIT) Family

2.A.1.16.1  Siderophore-iron (ferrioxamine):H+ symporter, Sit1 (Arn3) (in vesicles)
Example: Sit1 (YEL065w) of Saccharomyces cerevisiae [Yeast]
Substrates: hydron, proton
Protein: SIT1 (P39980) - Siderophore iron transporter 1 - Saccharomyces cerevisiae (strain ATCC 204508 / S288c) (Baker's yeast) - 15 TMS - Endosome membrane / Multi-pass membrane protein
PMIDs: 10744769, 9169868, 9884238, 10748025

2.A.1.16.2  The ferric enterobactin:H+ symporter, Enb1
Example: Enb1 (YOL158c) of Saccharomyces cerevisiae [Yeast]
Substrates: hydron, ferrienterobactin(3-)
Protein: ENB1 (Q08299) - Siderophore iron transporter ENB1 - Saccharomyces cerevisiae (strain ATCC 204508 / S288c) (Baker's yeast) - 15 TMS - Endosome membrane / Multi-pass membrane protein
PMIDs: 10744769, 9169874, 12196168, 16847258, 17287358
Pfam: PF07690

2.A.1.16.3  The ferric triacetylfusarinine C:H+ symporter, Taf1
Example: Taf1 (YHL047c) of Saccharomyces cerevisiae [Yeast]
Substrates: hydron
Protein: ARN2 (P38724) - Siderophore iron transporter ARN2 - Saccharomyces cerevisiae (strain ATCC 204508 / S288c) (Baker's yeast) - 15 TMS - Endosome membrane / Multi-pass membrane protein
PMIDs: 10744769, 8091229, 10816729
Pfam: PF07690

2.A.1.16.4  The ferrichrome:H+ symporter, Arn1p (Moore et al., 2003)
Example: Arn1 of Saccharomyces cerevisiae (NP_011823) [Yeast]
Substrates: hydron, ferrichrome
Protein: ARN1 (P38731) - Siderophore iron transporter ARN1 - Saccharomyces cerevisiae (strain ATCC 204508 / S288c) (Baker's yeast) - 15 TMS - Cell membrane / Multi-pass membrane protein
PMIDs: 10744769, 8091229, 12721368, 10748025, 16847258

2.A.1.16.5  Siderophore iron transporter 2
Example: str2 of Schizosaccharomyces pombe [Yeast]
Substrates: Fe(III)-complexed siderophore
Protein: str2 (O94607) - Siderophore iron transporter 2 - Schizosaccharomyces pombe (strain 972 / ATCC 24843) (Fission yeast) - 14 TMS - Membrane / Multi-pass membrane protein
PMIDs: 11859360, 12888492, 18257517
Pfam: PF07690

2.A.1.16.6  Siderophore iron transporter 1, Str1
Example: Str1 of Schizosaccharomyces pombe [Yeast]
Substrates: Fe(III)-complexed siderophore
Protein: str1 (O74395) - Siderophore iron transporter 1 - Schizosaccharomyces pombe (strain 972 / ATCC 24843) (Fission yeast) - 14 TMS - Membrane / Multi-pass membrane protein
PMIDs: 11859360, 12888492, 18257517
Pfam: PF06609

2.A.1.16.7  Ferri-siderophore transporter, MirB. Transports hydroxamate siderophores such as triacetylfusarinine C (TAFC) (Raymond-Bouchard et al. 2012).
Example: MirB of Emericella nidulans [Fungi]
Substrates: iron(III) hydroxamate, Fe(III)-complexed hydroxamate siderophore
Protein: mirB (Q870L2) - Siderophore iron transporter mirB - Aspergillus nidulans (strain FGSC A4 / ATCC 38163 / CBS 112.46 / NRRL 194 / M139) (Emericella nidulans) - 14 TMS - Membrane / Multi-pass membrane protein

2.A.1.16.8  Fusarum iron-related protein, Fir1 of 585 aas and 14 TMSs. Probably an iron-siderophre transporter (López-Errasquín et al. 2006).
Example: Fir1 if Gibberella moniliformis (Maize ear and stalk rot fungus) (Fusarium verticillioides)
Protein: Q3ZZY5 - Putative MFS transporter - Gibberella moniliformis (Maize ear and stalk rot fungus) - 14 TMS